Alzheimer's disease
Mus musculus pathway, WikiPathways WP2075
This pathway was inferred from Homo sapiens pathway WP2059(r45384)] with a 90% conversion rate.
Classified as: Alzheimer's disease; disease pathway; Alzheimer's disease pathway

This pathway displays current genes, proteolytic events and other processes associated with the progression of Alzheimer's disease. This pathway was adapted from KEGG on 10/7/2011. Note: mitochondrial associated genes Cx I through Cx V are not currently included, as these correspond to over a hundred distinct factors. See below source URL for more information.

Steps of the pathway:
- C99 leads to C83 + sAPP-alpha (dashed line)
- C99 leads to Amyloid Beta (AB) (dashed line)
- C99 leads to AICD (dashed line)
- Amyloid Beta (AB) leads to Degredation (dashed line)
- Amyloid Beta (AB) leads to Oligomeric intracellular AB (dashed line)
- Amyloid Beta (AB) leads to (Lpl, Apoe)
- Amyloid Beta (AB) leads to Oligomeric AB (dashed line)
- Oligomeric intracellular AB inhibits Cx IV [mitochondria]
- Oligomeric intracellular AB inhibits Hsd17b10 [mitochondria]
- Cx IV [mitochondria] leads to Fall in mitochondrial [mitochondria] (dashed line)
- Hsd17b10 [mitochondria] leads to membrane potential [mitochondria] (dashed line)
- (Lpl, Apoe) leads to Lrp1
- Lrp1 leads to AB Aggregation (dashed line)
- Oligomeric AB leads to (Fas, Tnfrsf1a)
- Oligomeric AB leads to GPCR
- Oligomeric AB leads to (Grin1, Grin2a, Grin2b, Grin2c, Grin2d)
- Oligomeric AB leads to Senile plaque (dashed line)
- Oligomeric AB leads to (Cacna1c, Cacna1d, Cacna1f, Cacna1s)
- Oligomeric AB leads to Hydrogen peroxide (also taking part, side not shown in the drawing: Iron, Copper)
- (Fas, Tnfrsf1a) is converted to Fadd
- Fadd leads to Casp8
- Casp8 leads to Casp3
- Casp8 leads to Bid
- Casp3 leads to [Cell Death] (dashed line)
- GPCR is converted to Gnaq
- Gnaq is converted to (Plcb1, Plcb2, Plcb3, Plcb4)
- (Plcb1, Plcb2, Plcb3, Plcb4) is converted to IP3
- IP3 leads to (Itpr1, Itpr2, Itpr3)
- Calcium leads to Calcium overload [mitochondria] (dashed line)
- Calcium leads to (Calm2, CALM2, CALM3, Calml3, Calm4)
- Calcium leads to (Mapk1, Mapk3) (dashed line)
- Calcium leads to (Capn1, Capn2)
- Calcium leads to Nos1
- (Calm2, CALM2, CALM3, Calml3, Calm4) is converted to (1500003O03Rik (Chp1), Ppp3ca, Ppp3cb, Ppp3cc, Ppp3r1, Ppp3r2, 2010110P09Rik (Chp2))
- (1500003O03Rik (Chp1), Ppp3ca, Ppp3cb, Ppp3cc, Ppp3r1, Ppp3r2, 2010110P09Rik (Chp2)) leads to Bad
- Bad leads to Casp9
- Casp9 leads to Casp3
- (Mapk1, Mapk3) leads to Casp3
- (Capn1, Capn2) leads to Trp53
- Trp53 leads to Cdk5r1 (dashed line)
- Cdk5r1 leads to Tau (Mapt) {P}
- Tau (Mapt) {P} leads to Paired helical filaments (PHFs) (dashed line)
- Paired helical filaments (PHFs) leads to Neurofibrillary tangles (NFTs) (dashed line)
- Neurofibrillary tangles (NFTs) leads to [Cell Death] (dashed line)
- Nos1 leads to NO
- NO leads to ONOO-
- ONOO- leads to Mitochondrial dysfunction (dashed line)
- (Grin1, Grin2a, Grin2b, Grin2c, Grin2d) leads to Calcium
- Senile plaque leads to cell
- (Cacna1c, Cacna1d, Cacna1f, Cacna1s) is converted to Calcium
- Hydrogen peroxide leads to Neuronal injury (dashed line)
- AICD leads to ([Induction of Apoptosis], [Modulation of gene expression]) (dashed line)
- ([Induction of Apoptosis], [Modulation of gene expression]) leads to [Cell Death] (dashed line)
- ER stress leads to Casp12 (dashed line)
- Casp12 leads to Casp3
- Tnf leads to Neuronal injury (dashed line)
- Il1b leads to Neuronal injury (dashed line)
- App -- Nae1
- App -- Apbb1
- App inhibits Gm2221
- Nae1 leads to [Apoptosis] (dashed line)
- Apbb1 leads to [APP processing] (dashed line)
- Gm2221 leads to Lower energy production? (dashed line)
- mitochondria leads to [Cell Death] (dashed line)
- Mme -- Ide
- Apaf1 leads to Casp9
- Psenen inhibits Eif2ak3
- Psenen inhibits Ern1
- Psenen inhibits Atf6
- Ryr3 leads to Calcium
- Itpr2 leads to Calcium
- Mitochondrial dysfunction ([Protein oxidation], [Apoptosis], [DNA damage], [Inflammation], [Lipid peroxidation]) leads to [Cell Death] (dashed line)
- Cdk5 leads to Tau (Mapt) {P}
- (Casp3, Casp7) is converted to Tau (Mapt) {P}
- AB leads to Gsk3b
- Gsk3b leads to Tau (Mapt) {P}

Also drawn, without a connecting line: (Psenen, Psen1, Ncstn, Aph1a, Psen2); (Atp2a2, Atp2a1, Atp2a3); Cx I [mitochondria]; Cx II [mitochondria]; Cx III [mitochondria]; Cx V [mitochondria]

Gene products (78): Nae1, App, Apbb1, Gm2221, Adam10, Bace1, Psenen, Psen1, Ncstn, Aph1a, Ide, Mme, Lpl, Apoe, Lrp1, Fas, Tnfrsf1a, Fadd, Casp8, Hsd17b10, Bid, Gm10121, Calm2, Chp1, Bad, Calm3, Calml3, Calm4, Ppp3ca, Ppp3cb, Ppp3cc, Ppp3r1, Ppp3r2, Chp2, Adam17, Psen2, Apaf1, Casp9, Casp3, Snca, Grin1, Cacna1c, Grin2a, Grin2b, Grin2c, Grin2d, Cacna1d, Cacna1f, Cacna1s, Gnaq, Plcb1, Plcb2, Plcb3, Plcb4, Tnf, Il1b, Mapk1, Mapk3, Casp12, Ryr3, Atp2a2, Atp2a1, Atp2a3, Eif2ak3, Ern1, Atf6, Itpr1, Itpr2, Itpr3, Capn1, Capn2, Trp53, Cdk5r1, Nos1, Cdk5, Mapt, Gsk3b, Casp7

Small molecules: NO (HMDB0003378), Iron (HMDB0000692), Hydrogen peroxide (HMDB0003125), IP3 (HMDB0001498), Copper (HMDB0000657), Calcium (HMDB0000464), ONOO- (HMDB0002179)

Linked pathways: Induction of Apoptosis; Apoptosis; Modulation of gene expression; Oxidative Phosphorylation; Cell Death; Calcium Signaling Pathway; Protein oxidation; APP processing; DNA damage; Inflammation; Lipid peroxidation
Diagram labels: Neuron; alpha-Secretase; ATP depletion; Mitochondiral dysfunction; beta-Secretase; Increased ROS; gamma-Secretase; Inactivation; alpha-synuclein; Aggr. amyloid; NAC; Microglia; Endoplasmic reticulum (ER)
References:
- Dickson DW (2004) Apoptotic mechanisms in Alzheimer neurofibrillary degeneration: cause or effect? J Clin Invest. PMID 15232608
- Takuma K et al. (2005) Mitochondrial dysfunction, endoplasmic reticulum stress, and apoptosis in Alzheimer's disease. J Pharmacol Sci. PMID 15750290
- Bezprozvanny I et al. (2008) Neuronal calcium mishandling and the pathogenesis of Alzheimer's disease. Trends Neurosci. PMID 18675468
- Hölscher C (1998) Possible causes of Alzheimer's disease: amyloid fragments, free radicals, and calcium homeostasis. Neurobiol Dis. PMID 9848086
- Bojarski L et al. (2008) Calcium dysregulation in Alzheimer's disease. Neurochem Int. PMID 18035450
- Katayama T et al. (2004) Induction of neuronal death by ER stress in Alzheimer's disease. J Chem Neuroanat. PMID 15363492
- Small DH et al. (2001) Alzheimer's disease and Abeta toxicity: from top to bottom. Nat Rev Neurosci. PMID 11484003
- Mattson MP (2004) Pathways towards and away from Alzheimer's disease. Nature. PMID 15295589
- Parihar MS et al. (2004) Alzheimer's disease pathogenesis and therapeutic interventions. J Clin Neurosci. PMID 15177383
- Cowburn RF et al. (2007) Presenilin-mediated signal transduction. Physiol Behav. PMID 17568632
- Shen Y et al. (2006) Distinct destructive signal pathways of neuronal death in Alzheimer's disease. Trends Mol Med. PMID 17055782
- Reese LC et al. (2008) Selective induction of calcineurin activity and signaling by oligomeric amyloid beta. Aging Cell. PMID 18782350
- Lee MS et al. (2000) Neurotoxicity induces cleavage of p35 to p25 by calpain. Nature. PMID 10830966
- Hauptmann S et al. (2006) Mitochondrial dysfunction in sporadic and genetic Alzheimer's disease. Exp Gerontol. PMID 16677790
- Avila J (2006) Tau phosphorylation and aggregation in Alzheimer's disease pathology. FEBS Lett. PMID 16529745
- Ivins KJ et al. (1999) Neuronal apoptosis induced by beta-amyloid is mediated by caspase-8. Neurobiol Dis. PMID 10527810
- Gandy S (2005) The role of cerebral amyloid beta accumulation in common forms of Alzheimer disease. J Clin Invest. PMID 15864339